2-Chloro-5-methyl-cis-dienelactone
KEGG compound C18304

## Properties
Formula: C7H5ClO4
Exact mass: 187.9876
Mol weight: 188.56

## Reactions
3,5-Dichloro-2-methylmuconate <=> 2-Chloro-5-methyl-cis-dienelactone + Hydrochloric acid (R09221, EC 5.5.1.7)
2-Chloro-5-methyl-cis-dienelactone + H2O <=> 2-Chloro-5-methylmaleylacetate (R09222, EC 3.1.1.45)

## Pathways
Toluene degradation (map00623)
Microbial metabolism in diverse environments (map01120)

## Cross-references
PubChem: 103061486
ChEBI: 81655
